Organism: Danio rerio (Zebrafish) (Brachydanio rerio)

Sub-pathway: L-kynurenine from L-tryptophan
Step 1 of 2: Tryptophan 2,3-dioxygenase A, gene tdo2a, UniProt A7MBU6, EC 1.13.11.11
  L-tryptophan + O2 = N-formyl-L-kynurenine [RHEA:24536]
  Cofactors: heme
  Function: Heme-dependent dioxygenase that catalyzes the oxidative cleavage of the L-tryptophan (L-Trp) pyrrole ring and converts L-tryptophan to N-formyl-L-kynurenine. Catalyzes the oxidative cleavage of the indole moiety.
  Evidence for the pathway: by sequence model
Step 1 of 2: Tryptophan 2,3-dioxygenase B, gene tdo2b, UniProt Q7SY53, EC 1.13.11.11
  L-tryptophan + O2 = N-formyl-L-kynurenine [RHEA:24536]
  Cofactors: heme
  Evidence for the pathway: by sequence model
Step 2 of 2: Kynurenine formamidase, gene afmid, UniProt Q566U4, EC 3.5.1.9
  N-formyl-L-kynurenine + H2O = L-kynurenine + formate + H(+) [RHEA:13009]
  Location: Cytoplasm, cytosol. Nucleus
  Function: Catalyzes the hydrolysis of N-formyl-L-kynurenine to L-kynurenine, the second step in the kynurenine pathway of tryptophan degradation. Kynurenine may be further oxidized to nicotinic acid, NAD(H) and NADP(H). Required for elimination of toxic metabolites.
  Evidence for the pathway: by sequence model

Pathway: L-tryptophan degradation via kynurenine pathway (amino-acid degradation) in Danio rerio (Zebrafish) (Brachydanio rerio).
